RHEA:11532: glycine oxidase

Enzyme classification: EC 1.4.3.19, glycine oxidase
Equation: glycine + O2 + H2O = glyoxylate + H2O2 + NH4(+)
Left side:
- glycine [glycine zwitterion]: CHEBI:57305; formula C2H5NO2, charge 0; SMILES [NH3+]CC(=O)[O-]
- O2 [dioxygen]: CHEBI:15379; formula O2, charge 0; SMILES O=O
- H2O [water]: CHEBI:15377; formula H2O, charge 0; SMILES O
Right side:
- glyoxylate: CHEBI:36655; formula C2HO3, charge -1; SMILES O=CC(=O)[O-]
- H2O2 [hydrogen peroxide]: CHEBI:16240; formula H2O2, charge 0; SMILES OO
- NH4(+) [ammonium]: CHEBI:28938; formula H4N, charge 1; SMILES [NH4+]
Reaction SMILES (left to right): [NH3+]CC(=O)[O-].O=O.[H]O[H]>>[H]C(=O)C(=O)[O-].[H]OO[H].[H][N+]([H])([H])[H]
Status: approved, chemically balanced.
Gene Ontology function: GO:0043799 glycine oxidase activity
Cross-references: MetaCyc 1.4.3.19-RXN; Reactome R-HSA-389821.3; KEGG R00366
Comment: Multi-step reaction: RHEA:33343 and RHEA:33347

Enzymes curated in Swiss-Prot (8 proteins, 8 organisms):
- Bacillus licheniformis: thiO, Glycine oxidase (S5FMM4; experimental; PMID:26920475)
- Bacillus subtilis (strain 168): thiO, Glycine oxidase (O31616; experimental; PMID:11744710, PMID:19864430, PMID:9827558)
- Geobacillus kaustophilus (strain HTA426): thiO, Glycine oxidase (Q5L2C2; experimental; PMID:17894345)
- Pseudomonas putida (strain ATCC 47054 / DSM 6125 / CFBP 8728 / NCIMB 11950 / KT2440): thiO, Glycine oxidase (Q88Q83; experimental; PMID:26875494)
- Nostoc sp. (strain PCC 7120 / SAG 25.82 / UTEX 2576): thiO/thiG, Bifunctional protein ThiO/ThiG (Q8YRC9)
- Pseudomonas aeruginosa (strain ATCC 15692 / DSM 22644 / CIP 104116 / JCM 14847 / LMG 12228 / 1C / PRS 101 / PAO1): thiO, Glycine oxidase (P33642; by similarity)
- Synechocystis sp. (strain ATCC 27184 / PCC 6803 / Kazusa): thiO/thiG, Bifunctional protein ThiO/ThiG (Q55710)
- Trichormus variabilis (strain ATCC 29413 / PCC 7937) (Anabaena variabilis): thiO/thiG, Bifunctional protein ThiO/ThiG (Q3M859)

Literature: PMID:11744710, PMID:29381339, PMID:9827558, PMID:26920475, PMID:17894345, PMID:19864430
